trans-methoxy-meroacyl-pks13-ks (cpd28641) in ModelSEED biochemistry

MetaCyc trans-methoxy-meroacyl-pks13-ks

Formed in:
- trans-methoxy-meroacyl-pks13 <=> trans-methoxy-meroacyl-pks13-ks (rxn26708, EC 2.1.1.-)
Consumed in:
- 2-carboxyl-cerotoyl-pks13 + trans-methoxy-meroacyl-pks13-ks <=> CO2 + 3-oxo-C86-trans-methoxy-mycolate-pks13 (rxn26716, EC 2.1.1.-)